Reaction: (-)-beta-phellandrene + H(+) = alpha-terpinyl cation
Mass and charge balanced.

The same reaction in each source database:
- ModelSEED: alpha-terpinyl cation = H+ + (-)-beta-Phellandrene

Names: RXN-11287.c

Source identifiers: ModelSEED rxn28183
MetaNetX MNXR178222
